Reaction catalysed:
- acetoacetyl-CoA + acetyl-CoA + H2O = (3S)-3-hydroxy-3-methylglutaryl-CoA + CoA + H(+)
Rhea reactions: acetoacetyl-CoA + acetyl-CoA + H2O = (3S)-3-hydroxy-3-methylglutaryl-CoA + CoA + H(+) (RHEA:10188)
Pathways recorded on its proteins:
- Metabolic intermediate biosynthesis; (R)-mevalonate biosynthesis; (R)-mevalonate from acetyl-CoA (72)
- Siderophore biosynthesis (2)

Swiss-Prot proteins (75 in 69 organisms):
- Aeropyrum pernix (strain ATCC 700893 / DSM 11879 / JCM 9820 / NBRC 100138 / K1): APE_1873.1 (Q9YAS0)
- Arabidopsis thaliana (Mouse-ear cress): HMGS (P54873)
- Archaeoglobus fulgidus (strain ATCC 49558 / DSM 4304 / JCM 9628 / NBRC 100126 / VC-16): AF_2415 (O30256)
- Aspergillus fumigatus (strain ATCC MYA-4609 / CBS 101355 / FGSC A1100 / Af293) (Neosartorya fumigata): erg13A (Q4WBQ3), erg13B (Q4WXT8)
- Blattella germanica (German cockroach) (Blatta germanica): HMGCS-1 (P54961), HMGCS-2 (P54870)
- Bos taurus (Bovine): HMGCS2 (Q2KIE6)
- Caenorhabditis elegans: hmgs-1 (P54871)
- Caldivirga maquilingensis (strain ATCC 700844 / DSM 13496 / JCM 10307 / IC-167): Cmaq_1240 (A8ME61)
- Candida albicans (strain SC5314 / ATCC MYA-2876) (Yeast): ERG13 (A0A1D8PTW6)
- Cricetulus griseus (Chinese hamster) (Cricetulus barabensis griseus): HMGCS1 (P13704)
- Danio rerio (Zebrafish) (Brachydanio rerio): hmgcs1 (A0A8M1PIL7)
- Dictyostelium discoideum (Social amoeba): hgsA (P54872), hgsB (Q86HL5)
- Enterococcus faecalis (Streptococcus faecalis): mvaS (Q9FD71)
- Fusarium sp: g431 (A0A6S5ZZ88)
- Gallus gallus (Chicken): HMGCS1 (P23228)
- Ganoderma lucidum (Ling zhi medicinal fungus) (Bracket fungus): HMGS (K7PL94)
- Gibberella zeae (strain ATCC MYA-4620 / CBS 123657 / FGSC 9075 / NRRL 31084 / PH-1) (Wheat head blight fungus) (Fusarium graminearum): RGE13 (I1RY35)
- Haloferax volcanii (strain ATCC 29605 / DSM 3757 / JCM 8879 / NBRC 14742 / NCIMB 2012 / VKM B-1768 / DS2) (Halobacterium volcanii): hmgB (D4GWR6)
- Homo sapiens (Human): HMGCS1 (Q01581), HMGCS2 (P54868)
- Metallosphaera sedula (strain ATCC 51363 / DSM 5348 / JCM 9185 / NBRC 15509 / TH2): Msed_1646 (A4YH99)
- Methanobrevibacter smithii (strain ATCC 35061 / DSM 861 / OCM 144 / PS): Msm_1561 (A5UNI8)
- Methanocaldococcus jannaschii (strain ATCC 43067 / DSM 2661 / JAL-1 / JCM 10045 / NBRC 100440) (Methanococcus jannaschii): MJ1546 (Q58941)
- Methanocella arvoryzae (strain DSM 22066 / NBRC 105507 / MRE50): UNCMA_25380 (Q0W7K1)
- Methanococcoides burtonii (strain DSM 6242 / NBRC 107633 / OCM 468 / ACE-M): Mbur_1932 (Q12UR3)
- Methanococcus maripaludis (strain C5 / ATCC BAA-1333): MmarC5_0379 (A4FWW6)
- Methanococcus maripaludis (strain C6 / ATCC BAA-1332): MmarC6_1461 (A9AAA1)
- Methanococcus maripaludis (strain C7 / ATCC BAA-1331): MmarC7_0458 (A6VGF1)
- Methanococcus maripaludis (strain DSM 14266 / JCM 13030 / NBRC 101832 / S2 / LL): MMP1211 (Q6LXY3)
- Methanococcus vannielii (strain ATCC 35089 / DSM 1224 / JCM 13029 / OCM 148 / SB): Mevan_0526 (A6UPL1)
- Methanopyrus kandleri (strain AV19 / DSM 6324 / JCM 9639 / NBRC 100938): MK1379 (Q8TVL0)
- Methanosarcina acetivorans (strain ATCC 35395 / DSM 2834 / JCM 12185 / C2A): MA_4041 (Q8TIV0)
- Methanosarcina barkeri (strain Fusaro / DSM 804): Mbar_A0551 (Q46F10)
- Methanosarcina mazei (strain ATCC BAA-159 / DSM 3647 / Goe1 / Go1 / JCM 11833 / OCM 88) (Methanosarcina frisia): MM_0871 (Q8PYJ0)
- Methanosphaera stadtmanae (strain ATCC 43021 / DSM 3091 / JCM 11832 / MCB-3): Msp_0117 (Q2NHU7)
- Methanothermobacter thermautotrophicus (strain ATCC 29096 / DSM 1053 / JCM 10044 / NBRC 100330 / Delta H) (Methanobacterium thermoautotrophicum): MTH_792 (O26883)
- Methanothermococcus thermolithotrophicus (Methanococcus thermolithotrophicus): A0A384E143
- Methanothrix thermoacetophila (strain DSM 6194 / JCM 14653 / NBRC 101360 / PT) (Methanosaeta thermophila): Mthe_1390 (A0B8Z1)
- Mus musculus (Mouse): Hmgcs1 (Q8JZK9), Hmgcs2 (P54869)
- Mycosarcoma maydis (Corn smut fungus) (Ustilago maydis): hcs1 (Q4P3F1)
- Picrophilus torridus (strain ATCC 700027 / DSM 9790 / JCM 10055 / NBRC 100828 / KAW 2/3): PTO0384 (Q6L233)
- Pongo abelii (Sumatran orangutan) (Pongo pygmaeus abelii): HMGCS1 (Q5R7Z9)
- Pyrobaculum aerophilum (strain ATCC 51768 / DSM 7523 / JCM 9630 / CIP 104966 / NBRC 100827 / IM2): PAE2185 (Q8ZVP4)
- Pyrobaculum arsenaticum (strain DSM 13514 / JCM 11321 / PZ6): Pars_0793 (A4WJ12)
- Pyrobaculum calidifontis (strain DSM 21063 / JCM 11548 / VA1): Pcal_1082 (A3MV40)
- Pyrobaculum islandicum (strain DSM 4184 / JCM 9189 / GEO3): Pisl_0811 (A1RSQ5)
- Pyrobaculum neutrophilum (strain DSM 2338 / JCM 9278 / NBRC 100436 / V24Sta) (Thermoproteus neutrophilus): Tneu_1356 (B1Y953)
- Pyrococcus abyssi (strain GE5 / Orsay): acaA (Q9UYY8)
- Pyrococcus furiosus (strain ATCC 43587 / DSM 3638 / JCM 8422 / Vc1): PF0972 (Q51798)
- Pyrococcus horikoshii (strain ATCC 700860 / DSM 12428 / JCM 9974 / NBRC 100139 / OT-3): PH0677 (O58410)
- Rattus norvegicus (Rat): Hmgcs1 (P17425), Hmgcs2 (P22791)
- Saccharolobus islandicus (strain L.S.2.15 / Lassen #1) (Sulfolobus islandicus): LS215_1695 (C3MQN6)
- Saccharolobus islandicus (strain M.14.25 / Kamchatka #1) (Sulfolobus islandicus): M1425_1587 (C3MWN6)
- Saccharolobus islandicus (strain M.16.27) (Sulfolobus islandicus): M1627_1703 (C3N6F6)
- Saccharolobus islandicus (strain M.16.4 / Kamchatka #3) (Sulfolobus islandicus): M164_1584 (C4KHX1)
- Saccharolobus islandicus (strain Y.G.57.14 / Yellowstone #1) (Sulfolobus islandicus): YG5714_1591 (C3NEW4)
- Saccharolobus islandicus (strain Y.N.15.51 / Yellowstone #2) (Sulfolobus islandicus): YN1551_1245 (C3NGT0)
- Saccharolobus solfataricus (strain ATCC 35092 / DSM 1617 / JCM 11322 / P2) (Sulfolobus solfataricus): SSO0535 (Q9UWU0)
- Saccharomyces cerevisiae (strain ATCC 204508 / S288c) (Baker's yeast): ERG13 (P54839)
- Schizosaccharomyces pombe (strain 972 / ATCC 24843) (Fission yeast): hcs1 (P54874)
- Sulfolobus acidocaldarius (strain ATCC 33909 / DSM 639 / JCM 8929 / NBRC 15157 / NCIMB 11770): Saci_1362 (Q4J933)
- Sulfurisphaera tokodaii (strain DSM 16993 / JCM 10545 / NBRC 100140 / 7) (Sulfolobus tokodaii): STK_13490 (Q971K8)
- Sus scrofa (Pig): HMGCS2 (O02734)
- Thermococcus gammatolerans (strain DSM 15229 / JCM 11827 / EJ3): TGAM_0461 (C5A401)
- Thermococcus kodakarensis (strain ATCC BAA-918 / JCM 12380 / KOD1) (Pyrococcus kodakaraensis (strain KOD1)): TK0181 (Q5JFL6)
- Thermococcus onnurineus (strain NA1): TON_1301 (B6YXH7)
- Thermococcus sibiricus (strain DSM 12597 / MM 739): TSIB_0799 (C6A2L5)
- Thermoplasma acidophilum (strain ATCC 25905 / DSM 1728 / JCM 9062 / NBRC 15155 / AMRC-C165): Ta1455 (Q9HI87)
- Thermoplasma volcanium (strain ATCC 51530 / DSM 4299 / JCM 9571 / NBRC 15438 / GSS1): TV0132 (Q97CG9)
- Zymoseptoria tritici (strain CBS 115943 / IPO323) (Speckled leaf blotch fungus) (Septoria tritici): ERG13 (F9X3D9)

This is EC 2.3.3.10, hydroxymethylglutaryl-CoA synthase.
Other names: (S)-3-hydroxy-3-methylglutaryl-CoA acetoacetyl-CoA-lyase (CoA-acetylating); 3-hydroxy-3-methylglutaryl-CoA synthase; 3-hydroxy-3-methylglutaryl CoA synthetase; 3-hydroxy-3-methylglutaryl coenzyme A synthase; 3-hydroxy-3-methylglutaryl-coenzyme A synthase; 3-hydroxy-3-methylglutaryl coenzyme A synthetase; acetoacetyl coenzyme A transacetase; beta-hydroxy-beta-methylglutaryl-CoA synthase; HMG-CoA synthase; hydroxymethylglutaryl coenzyme alpha-condensing enzyme; hydroxymethylglutaryl coenzyme A synthase
Class: Transferases (EC 2.-.-.-) > Acyltransferases (EC 2.3.-.-) > Acyl groups converted into alkyl groups on transfer (EC 2.3.3.-)
Comments:
- Formerly EC 4.1.3.5.
